FZD3 (frizzled class receptor 3)
Homo sapiens, PhosphoSitePlus regulatory sites

Protein type: GPCR, Fz/Smo family; Membrane protein, integral; Membrane protein, multi-pass; Receptor, GPCR
UniProt: Q9NPG1

Modified sites with a known effect (1):
- T598 phosphorylation: RSRDGRYtPCSYRGM | function: molecular association, regulation | process: signaling pathway regulation | protein binding: VANGL2 (disrupted) | note: regulation of axonal PCP signaling and growth cone communications | PMID 32641508
